CELE_F17C11.7, Protein F17C11.7 (Caenorhabditis elegans)

Lipid-related gene in the LIPID MAPS Proteome Database (LMP008287). Gene ID 179519. UniProt Q19518, Q5WRN6.

Synonyms: CELE_F17C11.7
GO process: attachment of GPI anchor to protein (IEA)
GO component: GPI-anchor transamidase complex (IEA)
Domains: GPI transamidase component PIG-T